Receptor: GPR107
Organism: Homo sapiens
Protein name: Protein GPR107

Ligands in cell-cell communication lists:
- SST (Somatostatin): listed by Pavlicev 2017